NSMAF (neutral sphingomyelinase (N-SMase) activation associated factor)
Signalling relations curated in SPIKE. Organism: Homo sapiens.

- Upstream: ATM regulates (effect not stated) NSMAF by phosphorylation [Matsuoka 2007, PMID 17525332]
- Interacts with: TNFRSF1A [PMID 17599063]; VASP (IP) [PMID 17599063]; ACTB (IP) [PMID 17599063]; GABARAPL1 [PMID 20562859]; MAP1LC3A [PMID 20562859]; MAP1LC3B [PMID 20562859]